Testicular abnormalities in mice with Y chromosome deficiencies.
GO-CAM causal activity model. Organism: Mus musculus.
Gene products: Eif2s3y, Sry

Activities:
1. activity of Eif2s3y [genetic interaction: PMID 28339606]
   is causally upstream of or within spermatogenesis [genetic interaction: PMID 28339606]
2. activity of Eif2s3y [genetic interaction: PMID 28339606]
   is causally upstream of or within positive regulation of male gonad development [genetic interaction: PMID 28339606]
3. activity of Sry [genetic interaction: PMID 28339606]
   is causally upstream of or within spermatogenesis [genetic interaction: PMID 28339606]
4. activity of Sry [genetic interaction: PMID 28339606]
   is causally upstream of or within positive regulation of male gonad development [genetic interaction: PMID 28339606]